Clspn: innate immunity interactions
Curated in InnateDB. Organism: Mus musculus.

Clspn physically associates with Chek1 (physical association). anti tag coimmunoprecipitation, epithelial cell, embryonic kidney cell line, PMID 24356582